MAML3: pathway-derived functional interactions
Reactome functional interaction network. Organism: Homo sapiens.

- MAML3 acts on and is inhibited (-) by [activation, inhibition] IKZF1.
- MAML3 is acted on by [expression control] FOXA1, ZNF263.
- MAML3 is functionally linked, without direction, to [same complex, same reaction, shared input] CREBBP, EP300, KAT2B, NOTCH1, NOTCH3, RBPJ, SNW1, STAT1.
- MAML3 is functionally linked, without direction, to [same complex, shared input] CCNC, CDK8, CREB1, NOTCH2, NOTCH4, RUNX3.
- MAML3 is functionally linked, without direction, to [same reaction] CCND1, E2F1, E2F3, ELF3, FGFR1, MAML1, MAML2, MSGN1, TBXT, TFDP1, TFDP2, WNT3A.